Pathway figure: Microglial autophagy in cerebrovascular diseases
Paper: Microglial autophagy in cerebrovascular diseases. Man Chen, et al. Front Aging Neurosci. 2022;14:1023679. PMC9582432, F2
Possible Homo sapiens genes, matched automatically to the figure's text: MTOR, ULK1, ATG13
Possible Mus musculus genes, matched automatically to the figure's text: Mtor, Ulk1, Atg13

Caption: Molecular network of mTOR between autophagy and metabolism. Growth factors and energy levels are major upstream regulators of mTOR. Multiple growth factors can act on cell surface receptors to affect mTOR activation through various signaling pathways. Hypoglycemia and the reduction of ATP/AMP inhibit mTOR by activating AMPK. Low amino acid levels inhibit mTOR via the Rag-Ragulator complex pathway. Autophagy and metabolism are major downstream targets of mTOR. Activated mTOR inhibits nucleation and induction of phagophores by inhibiting the ULK1 complex. Meanwhile, activated mTOR promotes cell growth and proliferation by enhancing the synthesis of basal metabolites including proteins, nucleotides, and lipids through P70S6K, 4EBPs, and SREBP pathways.
